TCA cycle - detailed
Saccharomyces cerevisiae pathway, WikiPathways WP296
Classified as: citric acid cycle pathway; energy metabolic pathway

The tricarboxylic acid (TCA) cycle is a catabolic pathway that functions to generate energy and reduced cofactors from the oxidative decarboxylation of acetyl (C2) units. It occupies a central role in the metabolism of aerobic organisms, enabling the production of energy from carbohydrates, fatty acids, amino acids, and potentially any other molecule that can be converted or broken down to acetyl-CoA. In addition to its role in catabolism, the TCA cycle can also serve a biosynthetic role, as several intermediates in the pathway (e.g. oxaloacetate, succinate) provide carbon for the synthesis of amino acids or other biological compounds.

Source: yeastgenome.org

Steps of the pathway:
- pyruvate + (ATP, CHO3) is converted to oxaloacetic acid + (H⁺, ADP, phosphate) (catalysed by (pyruvate carboxylase 2 (PYC2), pyruvate carboxylase 1 (PYC1)))
- oxaloacetic acid + (acetyl-CoA, H₂O) is converted to citrate + (Coenzyme A, H⁺) (catalysed by (citrate synthase 1 (CIT1), citrate synthase 2 (CIT2), citrate synthase 3 (CIT3)))
- citrate is converted to cis-aconitate + H₂O (catalysed by (aconitate hydratase (ACO2), aconitase (ACO1)))
- cis-aconitate + H₂O is converted to D-threo-isocitrate (catalysed by aconitase (ACO1))
- D-threo-isocitrate + NAD+ is converted to 2-oxoglutarate + (NADH, CO₂) (catalysed by (isocitrate dehydrogenase 1 (IDH1), isocitrate dehydrogenase 2 (IDH2)))
- 2-oxoglutarate + (NAD+, Coenzyme A) is converted to succinyl-CoA + (CO₂, NADH) (catalysed by (2-ketoglutarate dehydrogenase (KGD1), dihydrolipoyl transsuccinylase (KGD2), dihydrolipoamide dehydrogenase (LPD1)))
- succinyl-CoA + (ADP, phosphate) is converted to succinate + (ATP, Coenzyme A) (catalysed by (succinyl-CoA ligase 1 (LSC1), succinyl-CoA ligase 2 (LSC2)))
- succinate + ubiquinone is converted to fumarate + ubiqionol (catalysed by (succinate dehydrogenase 3 (SDH3), succinate dehydrogenase 1 (SDH1), succinate dehydrogenase 4 (SDH4), succinate dehydrogenase 2 (SDH2)))
- fumarate + H₂O is converted to malate (catalysed by fumarate hydratase (FUM1))
- malate + NAD+ is converted to oxaloacetic acid + (NADH, H⁺) (catalysed by (cytoplasmic malate dehydrogenase (MDH2), mitochondrial malate dehydrogenase (MDH1), malate dehydrogenase (MDH3)))

Also drawn, without a connecting line: NAD+

Gene products (22): LSC1, CIT1, MDH2, SDH3, SDH1, MDH1, CIT2, ACO1, IDH1, LSC2, PYC2, FUM1, ACO2, IDH2, SDH4, CIT3, MDH3, KGD1, KGD2, PYC1, SDH2, LPD1

Small molecules: ubiquinone (CAS 303-97-9), ADP (CAS 58-64-0), NAD+ (ChEBI 57540), NADH (CAS 53-84-9), H⁺ (ChEBI 15378), oxaloacetic acid (HMDB0000223), cis-aconitate (ChEBI 16383), ATP (CAS 1927-31-7), Coenzyme A (CAS 64885-97-8), acetyl-CoA (CAS 72-89-9), CHO3 (ChEBI 17544), pyruvate (HMDB0000243), succinyl-CoA (ChEBI 57292), phosphate (CAS 14265-44-2), D-threo-isocitrate (ChEBI 15562), 2-oxoglutarate (ChEBI 16810), citrate (ChEBI 16947), H₂O (ChEBI 15377), ubiqionol (ChEBI 17976), CO₂ (ChEBI 16526), succinate (ChEBI 30031), fumarate (ChEBI 29806), malate (ChEBI 15589)

References:
- TCA cycle, aerobic respiration YeastPathways. URL https://pathway.yeastgenome.org/YEAST/NEW-IMAGE?type=PATHWAY&object=TCA-EUK-PWY
- Haselbeck RJ et al. (1993) Function and expression of yeast mitochondrial NAD- and NADP-specific isocitrate dehydrogenases. J Biol Chem. PMID 8099357
- Oyedotun KS et al. (1997) The carboxyl terminus of the Saccharomyces cerevisiae succinate dehydrogenase membrane subunit, SDH4p, is necessary for ubiquinone reduction and enzyme stability. J Biol Chem. PMID 9395469
- Yasutake Y et al. (2003) Crystal structure of the monomeric isocitrate dehydrogenase in the presence of NADP+: insight into the cofactor recognition, catalysis, and evolution. J Biol Chem. PMID 12855708